dsx (doublesex)
Drosophila melanogaster, DroID transcription factor to gene interactions

Targets from REDfly-18-JAN-11 (2):
Fad2, Yp1
